SPE2 (SGD:S000005412)
GO-CAM causal activity model. Organism: Saccharomyces cerevisiae S288C.

Annotated activities:
- SPE2 has adenosylmethionine decarboxylase activity [PMID 2266128]
- SPE2 acts in spermine biosynthetic process [PMID 7929015]
- SPE2 acts in spermidine biosynthetic process [PMID 7929015]
Other statements:
- SPE2 (located in cytoplasm) [PMID 14562095]
- SPE2 (located in nucleus) [PMID 14562095]